Targets of CDC14
Saccharomyces cerevisiae S288C, Saccharomyces Genome Database

Regulator gene: YFR028C, phosphoprotein phosphatase CDC14

Activated targets (1):
- ATG13 (YPR185W), serine/threonine protein kinase regulatory subunit ATG13: Western blot, cellular response to rapamycin; Western blot
